Possible Drosophila melanogaster genes, matched automatically to the figure's text: dome, InR, Rheb, Akt, Pdk1, Sik2, Stam, Pi3K92E, Pi3K21B, csw, Tsc1, Ptp61F, Pten, PRAS40, step, tor, mTor, S6k, E(bx), ken, SREBP, pzg, melt, foxo, Thor, neur, Kul, fj, ds, par-1, mib1, kuz, ft, Tace, dco, crb, cr-b, Pen, Psn, aph-1, Nct, app, fng, shi, Hrs, Mer, kibra, O-fut1, Rab5, aPKC, Rab11, Nedd4, sav, Su(dx), ago, mats, wts, Rab7, Wbp2, Bx42, yki, gro, spen, mam, sd, Su(H)
Possible Homo sapiens genes, matched automatically to the figure's text: RHEB, PDK1, SIK2, STAM, TSC2, TSC1, PTEN, PARL, MIB1, FURIN, APP, NEDD4, WBP2, SPEN
Possible Mus musculus genes, matched automatically to the figure's text: Rheb, Pdk1, Sik2, Stam, Tsc2, Tsc1, Pten, tor, Ds, Parl, Par1, di, Mib1, Furin, App, lgl, Nedd4, Rab7, Wbp2, Spen

Caption: Rbf1 occupies multiple nodes in conserved signaling pathways. Genes in the insulin (A), JAK/STAT (B), Notch (C), and Hippo/Warts/Yorkie (D) signaling pathways are targeted at multiple levels by Rbf1. Proteins of genes targeted by Rbf1 are indicated in red.
Paper: Evidence for Autoregulation and Cell Signaling Pathway Regulation From Genome-Wide Binding of the Drosophila Retinoblastoma Protein. Pankaj Acharya, et al. G3 (Bethesda). 2012 Nov;2(11):1459-1472. PMC3484676, F3
Pathway figure: Rbf1 occupies multiple nodes in conserved signaling pathways
